Reaction class: C1b-C4a:*-*:C1d+O1a-C1d+O4a
KEGG reaction class RC00725 (atom-type changes at the reaction centre, the different atoms and the matched atoms)

[Substrate-product pairs]
* (R)-Pantoate / (R)-4-Dehydropantoate
* Trichloroethanol / Chloral
* 2-Methylpropane-1,2-diol / 2-Hydroxy-2-methylpropanal

[Reactions]
* (R)-Pantoate + NAD+ <=> (R)-4-Dehydropantoate + NADH + H+ (R02471)
* Trichloroethanol <=> Chloral (R09149)
* 2-Methylpropane-1,2-diol + NAD+ <=> 2-Hydroxy-2-methylpropanal + NADH + H+ (R11338)

[Pathways]
* Chloroalkane and chloroalkene degradation (rn00625)
* Pantothenate and CoA biosynthesis (rn00770)
* Microbial metabolism in diverse environments (rn01120)
